Causal activity model. Organism: Danio rerio.

1. activity of mitfa [PMID 33439865]
   is causally upstream of or within positive regulation of melanocyte differentiation [PMID 33439865]
2. activity of tfec [PMID 33439865]
   is causally upstream of or within positive regulation of iridophore differentiation [PMID 33439865]

Gene products: mitfa, tfec

Model: Positive regulation of melanocyte and iridophore differentiation by mitfa Drer and tfec Dre